Pathway figure: RANK/RANKL signaling pathway in normal osteoclasts
Paper: Enhancing osteoporosis treatment: emerging roles of engineered exosomes in bone regeneration and repair. Hongtao Li, et al. J Transl Med. 2026;24(NA). PMC12924549, F2
Possible Homo sapiens genes, matched automatically to the figure's text: FOS, JUN, MITF

Caption: The RANK/RANKL signaling pathway in normal osteoclasts. RANKL, secreted by osteoblasts, fibroblasts, and T cells, binds to the RANK receptor on the surface of osteoclasts and their precursors. Upon binding, RANKL activates a series of signaling pathways, including NF-κB, MAPK, and NFATc1. NF-κB activation is mediated through TNF receptor-associated factor (TRAF) 6, which translocates into the nucleus to promote the expression of genes related to osteoclastogenesis. The MAPK pathway activates downstream molecules such as extracellular signal-regulated kinase (ERK), JNK, and p38, regulating the transcription factor activator protein (AP) −1. Nuclear factor of activated T cells, cytoplasmic (NFATc) 1 serves as the key regulatory factor for osteoclast differentiation
